Caption: Proposed model for MCRS1-mediated regulation of the proliferation of NSCLC cells
Paper: The candidate oncogene (MCRS1) promotes the growth of human lung cancer cells via the miR–155–Rb1 pathway. Minxia Liu, et al. J Exp Clin Cancer Res. 2015;34:121. PMC4606992, F5
Pathway figure: Proposed model for MCRS1-mediated regulation of the proliferation of NSCLC cells
